5-hydroxymethylomeprazole
Rattus norvegicus, Comparative Toxicogenomics Database, MeSH C049963

5-hydroxymethylomeprazole results in increased expression of protein:
- Cyp1a1 (PMID 10103034)
